MNXR95587: AGPAT1 16 0 20 4

Reaction: (5Z,8Z,11Z,14Z)-eicosatetraenoyl-CoA (MNXM1104493) + Alpha hs 16 0 (MNXM146361) = Pa hs 16 0 20 4 (MNXM147251) + CoA (MNXM727276)
Not balanced or not checked.
Compounds:
- (5Z,8Z,11Z,14Z)-eicosatetraenoyl-CoA (MNXM1104493; chebi:57368), C41H62N7O17P3S, charge -4, SMILES CCCCC/C=C\C/C=C\C/C=C\C/C=C\CCCC(=O)SCCNC(=O)CCNC(=O)[C@H](O)C(C)(C)COP(=O)([O-])OP(=O)([O-])OC[C@H]1O[C@@H](N2C=NC3=C2N=CN=C3N)[C@H](O)[C@@H]1OP(=O)([O-])[O-]
- Alpha hs 16 0 (MNXM146361; biggM:alpha_hs_16_0)
- Pa hs 16 0 20 4 (MNXM147251; biggM:pa_hs_16_0_20_4)
- CoA (MNXM727276; chebi:57287), C21H32N7O16P3S, charge -4, SMILES CC(C)(COP(=O)([O-])OP(=O)([O-])OC[C@H]1O[C@@H](N2C=NC3=C2N=CN=C3N)[C@H](O)[C@@H]1OP(=O)([O-])[O-])[C@@H](O)C(=O)NCCC(=O)NCCS

The same reaction in each source database:
- BiGG AGPAT1_16_0_20_4 (AGPAT1 16 0 20 4): Coenzyme A + Pa hs 16 0 20 4[c] = C20:4-CoA + Alpha hs 16 0[c]
